Reaction: 2 H+ + Anthranilyl-CoA <-> NH3 + Benzoyl-CoA (SABIO-RK)
Pathways: Aminobenzoate degradation; Microbial metabolism in diverse environments
KEGG Reaction: R05585